# Glutamic Acid Metabolism (SMP0002427, PW002534)

Organism: Arabidopsis thaliana
Category: Metabolite Pathway / Metabolic

## Description
The metabolism of glutamic acid can start either in the chloroplast or in the mitochondria. This is done through a oxoglutaric acid reacting with a ferredoxin-dependent glutamic acid synthase resulting in the release of L-glutamic acid. Other reactions also involving oxoglutaric acid conversion to l-glutamic acid are: in the chloroplast: Oxoglutaric acid, glutamine , NADH and Hydrogen ion react through a glutamate synthase [NADH] resulting in the release of NAD and L-glutamic acid. in the mitochondria: Oxoglutaric acid, ammonium and NADPH react with a glutamate dehydrogenase 3 resulting in the release of NADP, water and L-glutamic acid. Oxoglutaric acid, ammonium and NADPH react with a glutamate dehydrogenase 1 & 2 resulting in the release of nNADP, water and L-glutamic acid. L-glutamic acid is degraded back to glutamine and oxoglutaric acid or it reacts with glutamate decarboxylase complex resulting in the release of gamma aminobutyric acid. The latter compound reacts with a either an oxoglutaric aci or a pyruvic acid through a Gamma-aminobutyrate transaminase POP2 resulting in the release of l-glutamic acid and succinic acid semialdehyde or l-alanine and succinic acid semialdehyde.. Succinic acid semialdehyde can react to a water molecule and NAD through a succinate-semialdehyde dehydrogenase resulting in the release of NADH, a hydrogen ion and succinic acid. Succinic acid semialdehyde can also react with a hydrogen ion and an NADPH through a glyoxylate/succinic semialdehyde reductase resulting in the release of NADP and 4-hydroxybutyric acid.

## Reactions
1. Ammonium + Oxoglutaric acid + NADPH <=> L-Glutamic acid + Water + NADP; catalyst: Glutamate dehydrogenase (GDH2, GDH1)
2. Transport: L-Glutamic acid [Mitochondrial Matrix] => L-Glutamic acid [Chloroplast]
3. L-Glutamic acid + Hydrogen Ion => Carbon dioxide + γ-Aminobutyric acid; catalyst: Glutamate decarboxylase (GAD, GAD2, GAD3, GAD4, GAD5); EC 4.1.1.15
4. Pyruvic acid + γ-Aminobutyric acid => L-Alanine + Succinic acid semialdehyde; catalyst: Gamma-aminobutyrate transaminase POP2, mitochondrial (POP2)
5. Hydrogen Ion + Succinic acid semialdehyde + NADPH => NADP + 4-Hydroxybutyric acid; catalyst: Glyoxylate/succinic semialdehyde reductase 1 (GLYR1); EC 1.1.1.79,1.1.1.n11
6. Water + NAD + Succinic acid semialdehyde => Succinic acid + NADH + Hydrogen Ion; catalyst: Succinate-semialdehyde dehydrogenase, mitochondrial (ALDH5F1); EC 1.2.1.24
7. Oxoglutaric acid + γ-Aminobutyric acid => L-Glutamic acid + Succinic acid semialdehyde; catalyst: Gamma-aminobutyrate transaminase POP2, mitochondrial (POP2); EC 2.6.1.96
8. NADH + Oxoglutaric acid + Hydrogen Ion + L-Glutamine => L-Glutamic acid + NAD; catalyst: Glutamate synthase 1 [NADH], chloroplastic (GLT1); EC 1.4.1.14
9. Ammonium + Oxoglutaric acid + NADPH <=> Water + L-Glutamic acid + NADP; catalyst: Probable glutamate dehydrogenase 3 (GDH3); EC 1.4.1.3
10. Hydrogen Ion [Chloroplast] + Reduced ferredoxin + L-Glutamine [Chloroplast] + Oxoglutaric acid => Oxidized ferredoxin + L-Glutamic acid; catalyst: Ferredoxin-dependent glutamate synthase 1, chloroplastic/mitochondrial (GLU1); EC 1.4.7.1

## Proteins
Oxidized ferredoxin; Reduced ferredoxin; Glutamate dehydrogenase 1 (GDH1, Q43314); Glutamate dehydrogenase 2 (GDH2, Q38946); Succinate-semialdehyde dehydrogenase, mitochondrial (ALDH5F1, Q9SAK4); Gamma-aminobutyrate transaminase POP2, mitochondrial (POP2, Q94CE5); Glyoxylate/succinic semialdehyde reductase 1 (GLYR1, Q9LSV0); Glutamate decarboxylase 3 (GAD3, Q9ZPS4); Glutamate decarboxylase 5 (GAD5, Q9LSH2); Glutamate decarboxylase 4 (GAD4, Q9ZPS3); Ferredoxin-dependent glutamate synthase 1, chloroplastic/mitochondrial (GLU1, Q9ZNZ7); Probable glutamate dehydrogenase 3 (GDH3, Q9S7A0); Glutamate synthase 1 [NADH], chloroplastic (GLT1, Q9LV03); Glutamate decarboxylase 2 (GAD2, Q42472); Glutamate decarboxylase 1 (GAD, Q42521)

## Metabolites
4-Hydroxybutyric acid; Ammonium; Carbon dioxide; Hydrogen Ion; L-Alanine; L-Glutamic acid; L-Glutamine; NAD; NADH; NADP; NADPH; Oxoglutaric acid; Pyruvic acid; Succinic acid; Succinic acid semialdehyde; Water; γ-Aminobutyric acid

## References
PMID 18269577, PMID 9057836, PMID 9596633, PMID 7640525, PMID 12740438, PMID 15003233, PMID 15604684, PMID 12882961, PMID 10517851, PMID 12859897, PMID 10718197, PMID 27862469, PMID 14593172, PMID 22102866, PMID 9734815